Elucidating mechano-pathology of osteoarthritis: transcriptome-wide differences in mechanically stressed aged human cartilage explants
Elucidating mechano-pathology of osteoarthritis: transcriptome-wide differences in mechanically stressed aged human cartilage explants. Evelyn Houtman, et al. Arthritis Res Ther. 2021;23:215. PMC8365911, F4

Protein-protein interaction network in STRING of proteins encoded by differentially expressed genes. Only connected (N = 116 genes) genes that were identified to be differentially expressed between mechanically stressed and control cartilage of osteochondral explants are shown. Two clusters with high interactions were identified upon studying connections within STRING. One cluster corresponds with genes found in the cellular senescence pathway (dotted circle), while the other cluster consists of proteins that are involved in IGF-1 signaling (black circle)

Candidate Homo sapiens genes, from OCR of the figure and alias matching: MAFB, PBX1, THSD4, TSPYL2, ARHGAP10, AKAP13, NEO1, SUN2, HOXA10, MBIP, BBS10, SLC25A5, ENAH, DAAM2, RHOB, KAT2B, NFKBIA, RPL10A, RPS12, RIOK3, WASF3, KLF2, FRZB, PTMA, ETS1, GADD45A, NDRG2, AKT3, PRKAG2, MCM3, AMFR, RCC2, MYC, GAPDH, CKB, TYRO3, CD9, CDA, ENG, SLC7A1, GGT7, HEXB, PTGES, RGCC, MMP13, CTBS, CST3, CNTFR, PEBP1, EHD3, LAMA3, ADAM12, IGFBP7, GSN, STC2, AOX1, TLN2, IGFBP4, IGFBP6, CYP3A5, ESYT2, P3H2, AEBP1, ITGA10, RCAN2
